Reaction: malonyl-CoA (MNXM1106093) + H(+) (MNXM1) + (7Z)-octadecenoyl-CoA (MNXM744519) = CO2 (MNXM13) + CoA (MNXM727276) + 3-oxo-(9Z)-eicosenoyl-CoA (MNXM744547)
Mass and charge balanced.

The same reaction in each source database:
- BiGG: CO2 CO2 + Coenzyme A + 3-Oxo-9-Cis-Eicosenoyl Coenzyme A = H+ + Malonyl CoA C24H33N7O19P3S + 7Z-Octadecenoyl Coenzyme A

Names: Very-Long-Chain 3-Oxoacyl Coenzyme A Synthase

Source identifiers: BiGG HMR_2347
MetaNetX MNXR158504
